Pathway figure: Glycolate combats massive oxidative stress by restoring redox potential in Caenorhabditis elegans
Paper: Glycolate combats massive oxidative stress by restoring redox potential in Caenorhabditis elegans. Veronica Diez, et al. Commun Biol. 2021;4:151. PMC7851149, F4
Automatic matches of the figure's words to Homo sapiens gene names (unchecked): SERPINA1, MTHFD1

Caption: In red, genes used in this work. In bold, enzymes catalyzing each reaction. Dashed arrows indicate more than one enzymatic step. This diagram was constructed according to “glyoxylate and dicarboxylate metabolism” (cel00630), “glycine, serine and threonine metabolism” (cel00260) and “one-carbon pool by folate” (cel00670) from the KEGG pathway database and the metabolic network of glycolate, glycine, and serine in WormFlux,. GOX-1 glycolate oxidase 1, LDH-1 lactate dehydrogenase 1, GHPR-1 glyoxylate reductase/hydroxypyruvate reductase 1, AGTX alanine-glyoxylate transaminase, Ala l-alanine, Pyr pyruvate, GCS glycine cleavage system, MEL-32 serine hydroxymethyl transferase, MTHFD methylene tetrahydrofolate reductase, GR glutathione reductase, 5,10-CH2THF 5,10-methylen tetrahydrofolate, 10-forTHF 10-formyl tetrahydrofolate, THF tetrahydrofolate.
